Reaction: H2O + 4-Nitrophenyl phosphocholine <-> Choline phosphate + p-Nitrophenol (SABIO-RK)

Bos taurus: glycerophosphocholine cholinephosphodiesterase (EC 3.1.4.38), ENPP6 (F1N5C8). Source: Bovine brain myelin glycerophosphocholine choline phosphodiesterase is an alkaline lysosphingomyelinase of the eNPP-family, regulated by lysosomal sorting (PMID 23161088).
  - H2O + 4-Nitrophenyl phosphocholine => p-Nitrophenol + Choline phosphate; tissue brain; pH 8, 37 °C; kcat 2.5 s^-1, Km(4-Nitrophenyl phosphocholine) 3.5e-05 M, kcat/Km(4-Nitrophenyl phosphocholine) 7e+04 M^-1 s^-1